Fatty acid metabolism in Rattus norvegicus (Rat)

Class: Lipid metabolism

Member: Acetyl-CoA acetyltransferase, cytosolic, gene Acat2, UniProt Q5XI22, EC 2.3.1.9
  acetoacetyl-CoA + CoA => 2 acetyl-CoA [RHEA:21036]
  Location: Cytoplasm, cytosol
  Evidence for the pathway: by similarity
Member: Acyl-coenzyme A thioesterase 1, gene Acot1, UniProt O88267, EC 3.1.2.-, 3.1.2.2
  hexadecanoyl-CoA + H2O => hexadecanoate + CoA + H(+) [RHEA:16645] PMID:7906114
  dodecanoyl-CoA + H2O => dodecanoate + CoA + H(+) [RHEA:30135] PMID:7906114
  tetradecanoyl-CoA + H2O => tetradecanoate + CoA + H(+) [RHEA:40119] PMID:7906114
  decanoyl-CoA + H2O => decanoate + CoA + H(+) [RHEA:40059]
  octadecanoyl-CoA + H2O => octadecanoate + CoA + H(+) [RHEA:30139]
  eicosanoyl-CoA + H2O => eicosanoate + CoA + H(+) [RHEA:40147]
  (9Z)-octadecenoyl-CoA + H2O => (9Z)-octadecenoate + CoA + H(+) [RHEA:40139]
  (9Z)-hexadecenoyl-CoA + H2O => (9Z)-hexadecenoate + CoA + H(+) [RHEA:40131]
  (9E)-octadecenoyl-CoA + H2O => (9E)-octadecenoate + CoA + H(+) [RHEA:40723]
  Location: Cytoplasm, cytosol
  Evidence for the pathway: curator inference (PMID:7906114)
Member: Acetyl-coenzyme A thioesterase, gene Acot12, UniProt Q99NB7, EC 3.1.2.1
  acetyl-CoA + H2O => acetate + CoA + H(+) [RHEA:20289] PMID:11322891
  butanoyl-CoA + H2O => butanoate + CoA + H(+) [RHEA:40111] PMID:11322891
  hexanoyl-CoA + H2O => hexanoate + CoA + H(+) [RHEA:40115] PMID:11322891
  Regulation: Allosterically regulated by ATP (activator) and ADP (inhibitor) (PubMed:11322891). Cold labile, it dissociates into inactive monomers at low temperature (PubMed:6136404).
  Location: Cytoplasm, cytosol
  Evidence for the pathway: curator inference (PMID:11322891)
Member: Acyl-coenzyme A thioesterase 2, mitochondrial, gene Acot2, UniProt O55171, EC 3.1.2.2
  hexadecanoyl-CoA + H2O => hexadecanoate + CoA + H(+) [RHEA:16645] PMID:7744868
  tetradecanoyl-CoA + H2O => tetradecanoate + CoA + H(+) [RHEA:40119] PMID:7744868
  octadecanoyl-CoA + H2O => octadecanoate + CoA + H(+) [RHEA:30139] PMID:7744868
  eicosanoyl-CoA + H2O => eicosanoate + CoA + H(+) [RHEA:40147] PMID:7744868
  decanoyl-CoA + H2O => decanoate + CoA + H(+) [RHEA:40059] PMID:7744868
  dodecanoyl-CoA + H2O => dodecanoate + CoA + H(+) [RHEA:30135] PMID:7744868
  (9Z)-octadecenoyl-CoA + H2O => (9Z)-octadecenoate + CoA + H(+) [RHEA:40139]
  (9Z)-hexadecenoyl-CoA + H2O => (9Z)-hexadecenoate + CoA + H(+) [RHEA:40131]
  (9E)-octadecenoyl-CoA + H2O => (9E)-octadecenoate + CoA + H(+) [RHEA:40723]
  (9Z,12Z)-octadecadienoyl-CoA + H2O => (9Z,12Z)-octadecadienoate + CoA + H(+) [RHEA:40143]
  Location: Mitochondrion matrix
  Function: Catalyzes the hydrolysis of acyl-CoAs into free fatty acids and coenzyme A (CoASH), regulating their respective intracellular levels (By similarity). Displays higher activity toward long chain acyl CoAs (C14-C20) (PubMed:7744868). The enzyme is involved in enhancing the hepatic fatty acid oxidation in mitochondria (By similarity).
  Evidence for the pathway: curator inference (PMID:7744868)
Member: Cytosolic acyl coenzyme A thioester hydrolase, gene Acot7, UniProt Q64559, EC 3.1.2.2
  a long-chain fatty acyl-CoA + H2O => a long-chain fatty acid + CoA + H(+) [RHEA:67680] PMID:7906114
  hexadecanoyl-CoA + H2O => hexadecanoate + CoA + H(+) [RHEA:16645] PMID:7906114
  dodecanoyl-CoA + H2O => dodecanoate + CoA + H(+) [RHEA:30135] PMID:7906114
  tetradecanoyl-CoA + H2O => tetradecanoate + CoA + H(+) [RHEA:40119] PMID:7906114
  decanoyl-CoA + H2O => decanoate + CoA + H(+) [RHEA:40059] PMID:7906114
  octanoyl-CoA + H2O => octanoate + CoA + H(+) [RHEA:30143] PMID:7906114
  octadecanoyl-CoA + H2O => octadecanoate + CoA + H(+) [RHEA:30139] PMID:7906114
  (9Z)-octadecenoyl-CoA + H2O => (9Z)-octadecenoate + CoA + H(+) [RHEA:40139] PMID:7906114
  Location: Cytoplasm, cytosol
  Evidence for the pathway: curator inference (PMID:7906114)
Member: Alpha-methylacyl-CoA racemase, gene Amacr, UniProt P70473, EC 5.1.99.4
  a (2S)-2-methylacyl-CoA <=> a (2R)-2-methylacyl-CoA [RHEA:12657] PMID:8020470, PMID:9106621
  (25R)-3alpha,7alpha,12alpha-trihydroxy-5beta-cholestan-26-oyl-CoA <=> (25S)-3alpha,7alpha,12alpha-trihydroxy-5beta-cholestan-26-oyl-CoA [RHEA:40455] PMID:8020470
  (2R,6)-dimethylheptanoyl-CoA => (2S,6)-dimethylheptanoyl-CoA [RHEA:46732]
  (2R)-pristanoyl-CoA => (2S)-pristanoyl-CoA [RHEA:40447] PMID:8020470
  Location: Peroxisome. Mitochondrion
  Function: Catalyzes the interconversion of (R)- and (S)-stereoisomers of alpha-methyl-branched-chain fatty acyl-CoA esters (PubMed:8020470, PubMed:9106621). Acts only on coenzyme A thioesters, not on free fatty acids, and accepts as substrates a wide range of alpha-methylacyl-CoAs, including pristanoyl-CoA, trihydroxycoprostanoyl-CoA (an intermediate in bile acid synthesis), and arylpropionic acids like the anti-inflammatory drug ibuprofen (2-(4-isobutylphenyl)propionic acid) but neither 3-methyl-branched nor linear-chain acyl-CoAs (PubMed:8020470, PubMed:9106621).
Member: Cytochrome P450 1A1, gene Cyp1a1, UniProt P00185, EC 1.14.14.1, 4.2.1.152
  an alcohol + oxidized [NADPH--hemoprotein reductase] + H2O + H(+) => an organic molecule + reduced [NADPH--hemoprotein reductase] + O2 [RHEA:17149]
  estrone + reduced [NADPH--hemoprotein reductase] + O2 => 2-hydroxyestrone + oxidized [NADPH--hemoprotein reductase] + H2O + H(+) [RHEA:47208]
  estrone + reduced [NADPH--hemoprotein reductase] + O2 => 4-hydroxyestrone + oxidized [NADPH--hemoprotein reductase] + H2O + H(+) [RHEA:47292]
  estrone + reduced [NADPH--hemoprotein reductase] + O2 => 6alpha-hydroxyestrone + oxidized [NADPH--hemoprotein reductase] + H2O + H(+) [RHEA:47308]
  estrone + reduced [NADPH--hemoprotein reductase] + O2 => 15alpha-hydroxyestrone + oxidized [NADPH--hemoprotein reductase] + H2O + H(+) [RHEA:47312]
  estrone + reduced [NADPH--hemoprotein reductase] + O2 => 16alpha-hydroxyestrone + oxidized [NADPH--hemoprotein reductase] + H2O + H(+) [RHEA:47204]
  17beta-estradiol + reduced [NADPH--hemoprotein reductase] + O2 => 2-hydroxy-17beta-estradiol + oxidized [NADPH--hemoprotein reductase] + H2O + H(+) [RHEA:47212]
  17beta-estradiol + reduced [NADPH--hemoprotein reductase] + O2 => 4-hydroxy-17beta-estradiol + oxidized [NADPH--hemoprotein reductase] + H2O + H(+) [RHEA:47280]
  17beta-estradiol + reduced [NADPH--hemoprotein reductase] + O2 => 6alpha-hydroxy-17beta-estradiol + oxidized [NADPH--hemoprotein reductase] + H2O + H(+) [RHEA:47284]
  17beta-estradiol + reduced [NADPH--hemoprotein reductase] + O2 => 7alpha-hydroxy-17beta-estradiol + oxidized [NADPH--hemoprotein reductase] + H2O + H(+) [RHEA:47288]
  17beta-estradiol + reduced [NADPH--hemoprotein reductase] + O2 => 15alpha-hydroxy-17beta-estradiol + oxidized [NADPH--hemoprotein reductase] + H2O + H(+) [RHEA:47276]
  (5Z,8Z,11Z)-eicosatrienoate + reduced [NADPH--hemoprotein reductase] + O2 => 19-hydroxy-(5Z,8Z,11Z)-eicosatrienoate + oxidized [NADPH--hemoprotein reductase] + H2O + H(+) [RHEA:50076]
  (5Z,8Z,11Z,14Z)-eicosatetraenoate + reduced [NADPH--hemoprotein reductase] + O2 => 16-hydroxy-(5Z,8Z,11Z,14Z)-eicosatetraenoate + oxidized [NADPH--hemoprotein reductase] + H2O + H(+) [RHEA:49972]
  (5Z,8Z,11Z,14Z)-eicosatetraenoate + reduced [NADPH--hemoprotein reductase] + O2 => 17-hydroxy-(5Z,8Z,11Z,14Z)-eicosatetraenoate + oxidized [NADPH--hemoprotein reductase] + H2O + H(+) [RHEA:49968]
  (5Z,8Z,11Z,14Z)-eicosatetraenoate + reduced [NADPH--hemoprotein reductase] + O2 => 18-hydroxy-(5Z,8Z,11Z,14Z)-eicosatetraenoate + oxidized [NADPH--hemoprotein reductase] + H2O + H(+) [RHEA:39811]
  (5Z,8Z,11Z,14Z)-eicosatetraenoate + reduced [NADPH--hemoprotein reductase] + O2 => 19-hydroxy-(5Z,8Z,11Z,14Z)-eicosatetraenoate + oxidized [NADPH--hemoprotein reductase] + H2O + H(+) [RHEA:39759]
  (5Z,8Z,11Z,14Z,17Z)-eicosapentaenoate + reduced [NADPH--hemoprotein reductase] + O2 => 19-hydroxy-(5Z,8Z,11Z,14Z,17Z)-eicosapentaenoate + oxidized [NADPH--hemoprotein reductase] + H2O + H(+) [RHEA:39787]
  (5Z,8Z,11Z,14Z)-eicosatetraenoate + reduced [NADPH--hemoprotein reductase] + O2 => (8R,9S)-epoxy-(5Z,11Z,14Z)-eicosatrienoate + oxidized [NADPH--hemoprotein reductase] + H2O + H(+) [RHEA:49884] PMID:20972997
  (5Z,8Z,11Z,14Z)-eicosatetraenoate + reduced [NADPH--hemoprotein reductase] + O2 => (11R,12S)-epoxy-(5Z,8Z,14Z)-eicosatrienoate + oxidized [NADPH--hemoprotein reductase] + H2O + H(+) [RHEA:49880] PMID:20972997
  (5Z,8Z,11Z,14Z)-eicosatetraenoate + reduced [NADPH--hemoprotein reductase] + O2 => (11S,12R)-epoxy-(5Z,8Z,14Z)-eicosatrienoate + oxidized [NADPH--hemoprotein reductase] + H2O + H(+) [RHEA:49876] PMID:20972997
  (5Z,8Z,11Z,14Z)-eicosatetraenoate + reduced [NADPH--hemoprotein reductase] + O2 => (14R,15S)-epoxy-(5Z,8Z,11Z)-eicosatrienoate + oxidized [NADPH--hemoprotein reductase] + H2O + H(+) [RHEA:49860] PMID:20972997
  (5Z,8Z,11Z,14Z,17Z)-eicosapentaenoate + reduced [NADPH--hemoprotein reductase] + O2 => (17R,18S)-epoxy-(5Z,8Z,11Z,14Z)-eicosatetraenoate + oxidized [NADPH--hemoprotein reductase] + H2O + H(+) [RHEA:39779]
  (4Z,7Z,10Z,13Z,16Z,19Z)-docosahexaenoate + reduced [NADPH--hemoprotein reductase] + O2 => (19S,20R)-epoxy-(4Z,7Z,10Z,13Z,16Z)-docosapentaenoate + oxidized [NADPH--hemoprotein reductase] + H2O + H(+) [RHEA:52124]
  (4Z,7Z,10Z,13Z,16Z,19Z)-docosahexaenoate + reduced [NADPH--hemoprotein reductase] + O2 => (19R,20S)-epoxy-(4Z,7Z,10Z,13Z,16Z)-docosapentaenoate + oxidized [NADPH--hemoprotein reductase] + H2O + H(+) [RHEA:52120]
  all-trans-retinol + reduced [NADPH--hemoprotein reductase] + O2 => all-trans-retinal + oxidized [NADPH--hemoprotein reductase] + 2 H2O + H(+) [RHEA:42092]
  all-trans-retinal + reduced [NADPH--hemoprotein reductase] + O2 => all-trans-retinoate + oxidized [NADPH--hemoprotein reductase] + H2O + 2 H(+) [RHEA:42088]
  (13S)-hydroperoxy-(9Z,11E)-octadecadienoate => 13-oxo-(9Z,11E)-octadecadienoate + H2O [RHEA:48716]
  (12S)-hydroperoxy-(5Z,8Z,10E,14Z)-eicosatetraenoate => 12-oxo-(5Z,8Z,10E,14Z)-eicosatetraenoate + H2O [RHEA:37947]
  (15S)-hydroperoxy-(5Z,8Z,11Z,13E)-eicosatetraenoate => 15-oxo-(5Z,8Z,11Z,13E)-eicosatetraenoate + H2O [RHEA:48636]
  (5S)-hydroperoxy-(6E,8Z,11Z,14Z)-eicosatetraenoate => 5-oxo-(6E,8Z,11Z,14Z)-eicosatetraenoate + H2O [RHEA:48632]
  Cofactors: heme
  Location: [Cytochrome P450 1A1]: Cytoplasm. [Cytochrome P450MT2A]: Endoplasmic reticulum membrane; Peripheral membrane protein. Mitochondrion inner membrane; Peripheral membrane protein. Microsome membrane; Peripheral membrane protein. [Cytochrome P450MT2B]: Endoplasmic reticulum membrane; Peripheral membrane protein. Mitochondrion inner membrane; Peripheral membrane protein. Microsome membrane; Peripheral membrane protein
  Function: A cytochrome P450 monooxygenase involved in the metabolism of various endogenous substrates, including fatty acids, steroid hormones and vitamins. Mechanistically, uses molecular oxygen inserting one oxygen atom into a substrate, and reducing the second into a water molecule, with two electrons provided by NADPH via cytochrome P450 reductase (CPR; NADPH-ferrihemoprotein reductase). Catalyzes the hydroxylation of carbon-hydrogen bonds. Exhibits high catalytic activity for the formation of hydroxyestrogens from estrone (E1) and 17beta-estradiol (E2), namely 2-hydroxy E1 and E2, as well as D-ring hydroxylated E1 and E2 at the C15alpha and C16alpha positions (By similarity). Displays different regioselectivities for polyunsaturated fatty acids (PUFA) hydroxylation (By similarity). Catalyzes the epoxidation of double bonds of certain PUFA (PubMed:20972997). Converts arachidonic acid toward epoxyeicosatrienoic acid (EET) regioisomers, 8,9-, 11,12-, and 14,15-EET, that function as lipid mediators in the vascular system. Displays an absolute stereoselectivity in the epoxidation of eicosapentaenoic acid (EPA) producing the 17(R),18(S) enantiomer (By similarity). May play an important role in all-trans retinoic acid biosynthesis in extrahepatic tissues. Catalyzes two successive oxidative transformation of all-trans retinol to all-trans retinal and then to the active form all-trans retinoic acid (By similarity). May also participate in eicosanoids metabolism by converting hydroperoxide species into oxo metabolites (lipoxygenase-like reaction, NADPH-independent) (By similarity).
  Evidence for the pathway: experimental (PMID:20972997)
Member: Cytochrome P450 2E1, gene Cyp2e1, UniProt P05182, EC 1.14.14.1, 1.14.13.n7
  an organic molecule + reduced [NADPH--hemoprotein reductase] + O2 => an alcohol + oxidized [NADPH--hemoprotein reductase] + H2O + H(+) [RHEA:17149]
  (5Z,8Z,11Z)-eicosatrienoate + reduced [NADPH--hemoprotein reductase] + O2 => 19-hydroxy-(5Z,8Z,11Z)-eicosatrienoate + oxidized [NADPH--hemoprotein reductase] + H2O + H(+) [RHEA:50076]
  (5Z,8Z,11Z,14Z,17Z)-eicosapentaenoate + reduced [NADPH--hemoprotein reductase] + O2 => 19-hydroxy-(5Z,8Z,11Z,14Z,17Z)-eicosapentaenoate + oxidized [NADPH--hemoprotein reductase] + H2O + H(+) [RHEA:39787]
  (4Z,7Z,10Z,13Z,16Z,19Z)-docosahexaenoate + reduced [NADPH--hemoprotein reductase] + O2 => 21-hydroxy-(4Z,7Z,10Z,13Z,16Z,19Z)-docosahexaenoate + oxidized [NADPH--hemoprotein reductase] + H2O + H(+) [RHEA:50088]
  dodecanoate + reduced [NADPH--hemoprotein reductase] + O2 => 11-hydroxydodecanoate + oxidized [NADPH--hemoprotein reductase] + H2O + H(+) [RHEA:39751]
  tetradecanoate + reduced [NADPH--hemoprotein reductase] + O2 => 13-hydroxytetradecanoate + oxidized [NADPH--hemoprotein reductase] + H2O + H(+) [RHEA:50096]
  4-nitrophenol + NADPH + O2 + H(+) => 4-nitrocatechol + NADP(+) + H2O [RHEA:26205]
  Cofactors: heme
  Regulation: The omega-1 hydroxylase activity is stimulated by cytochrome b5.
  Location: Endoplasmic reticulum membrane; Peripheral membrane protein. Microsome membrane; Peripheral membrane protein. Mitochondrion inner membrane; Peripheral membrane protein
  Function: A cytochrome P450 monooxygenase involved in the metabolism of fatty acids. Mechanistically, uses molecular oxygen inserting one oxygen atom into a substrate, and reducing the second into a water molecule, with two electrons provided by NADPH via cytochrome P450 reductase (NADPH--hemoprotein reductase). Catalyzes the hydroxylation of carbon-hydrogen bonds. Hydroxylates fatty acids specifically at the omega-1 position displaying the highest catalytic activity for saturated fatty acids. May be involved in the oxidative metabolism of xenobiotics.
  Evidence for the pathway: by similarity
Member: Cytochrome P450 4A12, gene Cyp4a12, UniProt P24464, EC 1.14.14.1
  an organic molecule + reduced [NADPH--hemoprotein reductase] + O2 => an alcohol + oxidized [NADPH--hemoprotein reductase] + H2O + H(+) [RHEA:17149] PMID:10620324, PMID:10869363, PMID:15618658
  dodecanoate + reduced [NADPH--hemoprotein reductase] + O2 => 12-hydroxydodecanoate + oxidized [NADPH--hemoprotein reductase] + H2O + H(+) [RHEA:38947] PMID:10620324, PMID:10869363, PMID:15618658
  dodecanoate + reduced [NADPH--hemoprotein reductase] + O2 => (11R)-hydroxydodecanoate + oxidized [NADPH--hemoprotein reductase] + H2O + H(+) [RHEA:41724] PMID:10869363
  (5Z,8Z,11Z,14Z)-eicosatetraenoate + reduced [NADPH--hemoprotein reductase] + O2 => 20-hydroxy-(5Z,8Z,11Z,14Z)-eicosatetraenoate + oxidized [NADPH--hemoprotein reductase] + H2O + H(+) [RHEA:39755] PMID:15618658
  prostaglandin A1 + reduced [NADPH--hemoprotein reductase] + O2 => 20-hydroxy prostaglandin A1 + oxidized [NADPH--hemoprotein reductase] + H2O + H(+) [RHEA:52524] PMID:15618658
  Cofactors: heme
  Regulation: Activated by cytochrome b5 and phosphatidylserine.
  Location: Endoplasmic reticulum membrane; Multi-pass membrane protein. Microsome membrane; Multi-pass membrane protein
  Evidence for the pathway: curator inference (PMID:15618658)
Member: Cytochrome P450 4A14, gene Cyp4a14, UniProt P20817, EC 1.14.14.80
  an omega-methyl-long-chain fatty acid + reduced [NADPH--hemoprotein reductase] + O2 = an omega-hydroxy-long-chain fatty acid + oxidized [NADPH--hemoprotein reductase] + H2O + H(+) [RHEA:56748] PMID:10869363
  dodecanoate + reduced [NADPH--hemoprotein reductase] + O2 => (11R)-hydroxydodecanoate + oxidized [NADPH--hemoprotein reductase] + H2O + H(+) [RHEA:41724] PMID:10869363
  dodecanoate + reduced [NADPH--hemoprotein reductase] + O2 => 12-hydroxydodecanoate + oxidized [NADPH--hemoprotein reductase] + H2O + H(+) [RHEA:38947] PMID:10869363
  tetradecanoate + reduced [NADPH--hemoprotein reductase] + O2 => 14-hydroxytetradecanoate + oxidized [NADPH--hemoprotein reductase] + H2O + H(+) [RHEA:40203] PMID:10869363
  Cofactors: heme
  Location: Endoplasmic reticulum membrane; Peripheral membrane protein. Microsome membrane; Peripheral membrane protein
  Function: A cytochrome P450 monooxygenase that catalyzes omega and omega-1 hydroxylation of saturated fatty acids. Exhibits preferential omega versus omega-1 regioselectivity and (R) versus (S) stereoselectivity for hydroxylation of dodecanoic (lauric) acid. Mechanistically, uses molecular oxygen inserting one oxygen atom into a substrate, and reducing the second into a water molecule, with two electrons provided by NADPH via cytochrome P450 reductase (CPR; NADPH-ferrihemoprotein reductase).
  Evidence for the pathway: curator inference (PMID:10869363)
Member: Cytochrome P450 4A2, gene Cyp4a2, UniProt P20816, EC 1.14.14.80
  an omega-methyl-long-chain fatty acid + reduced [NADPH--hemoprotein reductase] + O2 = an omega-hydroxy-long-chain fatty acid + oxidized [NADPH--hemoprotein reductase] + H2O + H(+) [RHEA:56748] PMID:1739747
  dodecanoate + reduced [NADPH--hemoprotein reductase] + O2 => (11R)-hydroxydodecanoate + oxidized [NADPH--hemoprotein reductase] + H2O + H(+) [RHEA:41724] PMID:10869363
  dodecanoate + reduced [NADPH--hemoprotein reductase] + O2 => 12-hydroxydodecanoate + oxidized [NADPH--hemoprotein reductase] + H2O + H(+) [RHEA:38947] PMID:10620324, PMID:10869363
  tetradecanoate + reduced [NADPH--hemoprotein reductase] + O2 => 14-hydroxytetradecanoate + oxidized [NADPH--hemoprotein reductase] + H2O + H(+) [RHEA:40203] PMID:10620324, PMID:10869363
  hexadecanoate + reduced [NADPH--hemoprotein reductase] + O2 => 16-hydroxyhexadecanoate + oxidized [NADPH--hemoprotein reductase] + H2O + H(+) [RHEA:40199] PMID:10620324
  Cofactors: heme
  Location: Endoplasmic reticulum membrane; Peripheral membrane protein. Microsome membrane; Peripheral membrane protein
  Evidence for the pathway: curator inference (PMID:10620324, PMID:10869363)
Member: Cytochrome P450 4V2, gene Cyp4v2, UniProt A2RRT9, EC 1.14.14.79, 1.14.14.80
  dodecanoate + reduced [NADPH--hemoprotein reductase] + O2 => 12-hydroxydodecanoate + oxidized [NADPH--hemoprotein reductase] + H2O + H(+) [RHEA:38947]
  tetradecanoate + reduced [NADPH--hemoprotein reductase] + O2 => 14-hydroxytetradecanoate + oxidized [NADPH--hemoprotein reductase] + H2O + H(+) [RHEA:40203]
  hexadecanoate + reduced [NADPH--hemoprotein reductase] + O2 => 16-hydroxyhexadecanoate + oxidized [NADPH--hemoprotein reductase] + H2O + H(+) [RHEA:40199]
  (5Z,8Z,11Z,14Z,17Z)-eicosapentaenoate + reduced [NADPH--hemoprotein reductase] + O2 => 20-hydroxy-(5Z,8Z,11Z,14Z,17Z)-eicosapentaenoate + oxidized [NADPH--hemoprotein reductase] + H2O + H(+) [RHEA:39791]
  (4Z,7Z,10Z,13Z,16Z,19Z)-docosahexaenoate + reduced [NADPH--hemoprotein reductase] + O2 => 22-hydroxy-(4Z,7Z,10Z,13Z,16Z,19Z)-docosahexaenoate + oxidized [NADPH--hemoprotein reductase] + H2O + H(+) [RHEA:40155]
  Cofactors: heme
  Regulation: Inhibited by N-hydroxy-N'-(4-n-butyl-2-methylphenyl formamidine)(HET0016) with an IC(50) of 38 nM.
  Location: Endoplasmic reticulum membrane; Single-pass membrane protein
  Function: A cytochrome P450 monooxygenase involved in fatty acid metabolism in the eye. Catalyzes the omega-hydroxylation of polyunsaturated fatty acids (PUFAs) docosahexaenoate (DHA) and its precursor eicosapentaenoate (EPA), and may contribute to the homeostasis of these retinal PUFAs. Omega hydroxylates saturated fatty acids such as laurate, myristate and palmitate, the catalytic efficiency decreasing in the following order: myristate > laurate > palmitate (C14>C12>C16). Mechanistically, uses molecular oxygen inserting one oxygen atom into a substrate, and reducing the second into a water molecule, with two electrons provided by NADPH via cytochrome P450 reductase (CPR; NADPH-ferrihemoprotein reductase).
  Evidence for the pathway: by similarity
Member: Fatty acid 2-hydroxylase, gene Fa2h, UniProt Q2LAM0, EC 1.14.18.-
  a 1,2-saturated fatty acid + 2 Fe(II)-[cytochrome b5] + O2 + 2 H(+) => a (R)-2-hydroxy fatty acid + 2 Fe(III)-[cytochrome b5] + H2O [RHEA:38855] PMID:17901466
  hexadecanoate + 2 Fe(II)-[cytochrome b5] + O2 + 2 H(+) => (R)-2-hydroxyhexadecanoate + 2 Fe(III)-[cytochrome b5] + H2O [RHEA:38551]
  octadecanoate + 2 Fe(II)-[cytochrome b5] + O2 + 2 H(+) => (R)-2-hydroxyoctadecanoate + 2 Fe(III)-[cytochrome b5] + H2O [RHEA:39815]
  docosanoate + 2 Fe(II)-[cytochrome b5] + O2 + 2 H(+) => 2-hydroxydocosanoate + 2 Fe(III)-[cytochrome b5] + H2O [RHEA:39819]
  tetracosanoate + 2 Fe(II)-[cytochrome b5] + O2 + 2 H(+) => (R)-2-hydroxytetracosanoate + 2 Fe(III)-[cytochrome b5] + H2O [RHEA:38559] PMID:17901466
  Cofactors: Zn(2+)
  Location: Endoplasmic reticulum membrane; Multi-pass membrane protein. Microsome membrane; Multi-pass membrane protein
  Evidence for the pathway: experimental (PMID:17901466)
Member: 2-hydroxyacyl-CoA lyase 1, gene Hacl1, UniProt Q8CHM7, EC 4.1.2.63
  a 2-hydroxy-3-methyl fatty acyl-CoA => a 2-methyl-branched fatty aldehyde + formyl-CoA [RHEA:25375] PMID:10468558
  an (R)-2-hydroxy-long-chain-fatty acyl-CoA => a long-chain fatty aldehyde + formyl-CoA [RHEA:67444]
  2-hydroxy-3-methylhexadecanoyl-CoA => 2-methylpentadecanal + formyl-CoA [RHEA:25379] PMID:10468558
  2-hydroxyoctadecanoyl-CoA => heptadecanal + formyl-CoA [RHEA:55196]
  2-hydroxyphytanoyl-CoA => 2,6,10,14-tetramethylpentadecanal + formyl-CoA [RHEA:25355]
  Cofactors: Mg(2+), thiamine diphosphate
  Location: Peroxisome
  Function: Catalyzes a carbon-carbon cleavage reaction; cleaves a 2-hydroxy-3-methylacyl-CoA into formyl-CoA and a 2-methyl-branched fatty aldehyde.
  Function: Peroxisomal 2-OH acyl-CoA lyase involved in the cleavage (C1 removal) reaction in the fatty acid alpha-oxydation in a thiamine pyrophosphate (TPP)-dependent manner. Involved in the degradation of 3-methyl-branched fatty acids like phytanic acid (PubMed:10468558). Involved also in the shortening of 2-hydroxy long-chain fatty acids (By similarity). Plays a significant role in the biosynthesis of heptadecanal in the liver (By similarity).
Member: N-acylethanolamine-hydrolyzing acid amidase, gene Naaa, UniProt Q5KTC7, EC 3.5.1.60, 3.5.1.23
  N-hexadecanoylethanolamine + H2O => ethanolamine + hexadecanoate [RHEA:45064] PMID:11463796, PMID:15655246, PMID:22860206
  an N-(long-chain fatty acyl)ethanolamine + H2O => a long-chain fatty acid + ethanolamine [RHEA:17505] PMID:11463796, PMID:15655246, PMID:22860206
  N-dodecanoylethanolamine + H2O => dodecanoate + ethanolamine [RHEA:45456]
  N-tetradecanoylethanolamine + H2O => tetradecanoate + ethanolamine [RHEA:45452]
  an N-acylsphing-4-enine + H2O => sphing-4-enine + a fatty acid [RHEA:20856]
  N-hexadecanoylsphing-4-enine + H2O => sphing-4-enine + hexadecanoate [RHEA:38891]
  N-dodecanoylsphing-4-enine + H2O => dodecanoate + sphing-4-enine [RHEA:41291]
  Regulation: Stimulated by DTT (PubMed:11463796, PubMed:22860206). Stimulated by nonionic detergent of the polyoxyethylenep-t-octylphenylether type (Triton X-100 or Nonidet P-40) whereas 3-[(3-cholamidopropyl)dimethylammonio]propane-1-sulfonate (CHAPS) and octyl alpha-D-glucopyranoside decrease the N-(long-chain-acyl)ethanolamine deacylase activity (PubMed:22860206). Polysorbate 20 (Tween 20) is inhibitory (PubMed:11463796). Stimulated by endogenous phospholipids such as choline- or ethanolamine-containing phospholipids, and dihydrolipoic acid (PubMed:22860206).
  Location: Lysosome. Membrane; Peripheral membrane protein
  Function: Degrades bioactive fatty acid amides to their corresponding acids, with the following preference: N-palmitoylethanolamine > N-myristoylethanolamine > N-stearoylethanolamine > N-oleoylethanolamine > N-linoleoylethanolamine > N-arachidonoylethanolamine.
  Evidence for the pathway: experimental (PMID:11463796, PMID:15655246)
Member: Phytanoyl-CoA dioxygenase, peroxisomal, gene Phyh, UniProt P57093, EC 1.14.11.18
  phytanoyl-CoA + 2-oxoglutarate + O2 => 2-hydroxyphytanoyl-CoA + succinate + CO2 [RHEA:16065] PMID:10588950
  3-methylhexadecanoyl-CoA + 2-oxoglutarate + O2 => 2-hydroxy-3-methylhexadecanoyl-CoA + succinate + CO2 [RHEA:44000] PMID:10744784
  hexadecanoyl-CoA + 2-oxoglutarate + O2 => 2-hydroxyhexadecanoyl-CoA + succinate + CO2 [RHEA:54596]
  octanoyl-CoA + 2-oxoglutarate + O2 => 2-hydroxyoctanoyl-CoA + succinate + CO2 [RHEA:54600]
  decanoyl-CoA + 2-oxoglutarate + O2 => 2-hydroxydecanoyl-CoA + succinate + CO2 [RHEA:54604]
  3-methylbutanoyl-CoA + 2-oxoglutarate + O2 => 2-hydroxy-3-methylbutanoyl-CoA + succinate + CO2 [RHEA:54612]
  heptadecanoyl-CoA + 2-oxoglutarate + O2 => 2-hydroxyheptadecanoyl-CoA + succinate + CO2 [RHEA:54616]
  eicosanoyl-CoA + 2-oxoglutarate + O2 => 2-hydroxyeicosanoyl-CoA + succinate + CO2 [RHEA:54620]
  octadecanoyl-CoA + 2-oxoglutarate + O2 => 2-hydroxyoctadecanoyl-CoA + succinate + CO2 [RHEA:54624]
  dodecanoyl-CoA + 2-oxoglutarate + O2 => 2-hydroxydodecanoyl-CoA + succinate + CO2 [RHEA:54628]
  tetradecanoyl-CoA + 2-oxoglutarate + O2 => 2-hydroxytetradecanoyl-CoA + succinate + CO2 [RHEA:54632]
  hexanoyl-CoA + 2-oxoglutarate + O2 => 2-hydroxyhexanoyl-CoA + succinate + CO2 [RHEA:55172]
  butanoyl-CoA + 2-oxoglutarate + O2 => 2-hydroxybutanoyl-CoA + succinate + CO2 [RHEA:55176]
  3-methylnonanoyl-CoA + 2-oxoglutarate + O2 => 2-hydroxy-3-methylnonanoyl-CoA + succinate + CO2 [RHEA:55180]
  3-methylundecanoyl-CoA + 2-oxoglutarate + O2 => 2-hydroxy-3-methylundecanoyl-CoA + succinate + CO2 [RHEA:55184]
  3-methyldodecanoyl-CoA + 2-oxoglutarate + O2 => 2-hydroxy-3-methyldodecanoyl-CoA + succinate + CO2 [RHEA:55192]
  Cofactors: Fe cation, L-ascorbate, ATP, Mg(2+)
  Location: Peroxisome
  Function: Catalyzes the 2-hydroxylation of racemic phytanoyl-CoA and the isomers of 3-methylhexadecanoyl-CoA (PubMed:10588950, PubMed:10744784). Shows activity also towards a variety of other mono-branched 3-methylacyl-CoA esters (with a chain length of at least seven carbon atoms) and straight-chain acyl-CoA esters (with a chain length longer than four carbon atoms) (By similarity). Does not hydroxylate long and very long straight chain acyl-CoAs or 2-methyl-and 4-methyl-branched acyl-CoAs (By similarity).
